Pathway figure: Compatible solute biosynthesis
Paper: Engineering cyanobacteria as photosynthetic feedstock factories. Stephanie G. Hays, et al. Photosynth Res. ;123(3):285-295. PMC5851442, F2

Caption: Compatible solute biosynthesis. A representative metabolic pathway illustrating reactions from multiple cyanobacterial species are combined to show the metabolism of compatible solutes and glycogen (purple) as a function of primary photosynthates derived from the Calvin Cycle. The major compatible solutes for freshwater (sucrose and trehalose), marine (glucosylglycerol and glucosylglycerate), and halophilic cyanobacteria (glycine betaine) are shown. It must be stressed that these reactions are not necessarily all contained in any one cyanobacterial species, but are a combination of known pathways from representative freshwater, marine, and halophillic strains (S. elongatus 7942, S. elongatus 7002, Synechocystis 6803 & Aphanothece halophytica).Abbreviations: 3HP – 3-phosphohydroxypyruvate, ADP-GLC – ADP-glucose, DMG – N,N-dimethylglycine,F6P – frustose-6-P, FBP – frusctose-1,6-bisphosphate, FRU – fructose, G1P – glucose-1-phosphate, G3P – glucose-3-phosphate, G3PG – glucosyl-3-phosphoglycerol, G3PGA – glucosyl-3-phosphoglycerate, G6P – glucose-6-phosphate, GAP – glyceraldehyde-3-phosphate, GG – glucosylglycerol, GGA – glucosylglycerate, GG-P – glucosylglycerol-phosphate, GLB – glycine betaine, GLC – glucose, GLG – glycogen, GLY – glycine, P-SER – phosphoserine, S6P – sucrose-6-phosphate, SAR- sarcosine, SER – serine, SUC – sucrose, TRE – trehalose, UDP-GLC – UDP-glucose
